MNXR161269: Phospholipid: diacylglycerol acyltransferase (16:1(9Z)/20:5(5Z,8Z,11Z,14Z,17Z)/20:5(5Z,8Z,11Z,14Z,17Z))

Reaction: 1,2-Diacyl-sn-glycerol(16:1(9Z)/20:5(5Z,8Z,11Z,14Z,17Z)) (MNXM1091529) + Phosphatidylethanolamine(16:1(9Z)/20:5(5Z,8Z,11Z,14Z,17Z)) (MNXM1093863) = Triacylglycerol (16:1(9Z)/20:5(5Z,8Z,11Z,14Z,17Z)/20:5(5Z,8Z,11Z,14Z,17Z)) (MNXM1094210) + a 1-acyl-sn-glycero-3-phosphoethanolamine (n-C16:1) (MNXM6601)
Not balanced or not checked.

The same reaction in each source database:
- BiGG PLDAGAT_HDE_EPA_EPA_PE_11_c (Phospholipid: diacylglycerol acyltransferase (16:1(9Z)/20:5(5Z,8Z,11Z,14Z,17Z)/20:5(5Z,8Z,11Z,14Z,17Z))): 1-Acyl-sn-glycero-3-phosphoethanolamine (n-C16:1) + Triacylglycerol (16:1(9Z)/20:5(5Z,8Z,11Z,14Z,17Z)/20:5(5Z,8Z,11Z,14Z,17Z)) = 1,2-Diacyl-sn-glycerol(16:1(9Z)/20:5(5Z,8Z,11Z,14Z,17Z)) + Phosphatidylethanolamine(16:1(9Z)/20:5(5Z,8Z,11Z,14Z,17Z))
